Equation: a 3'-end 3'-phospho-ribonucleotide-RNA + ATP = a 3'-end 2',3'-cyclophospho-ribonucleotide-RNA + AMP + diphosphate
Participants:
- a 3'-end 3'-phospho-ribonucleotide-RNA: GENERIC:10463; reactive part a 3'-terminal ribonucleotide 3'-phosphate residue (CHEBI:83062)
- ATP [ATP(4−)]: CHEBI:30616; formula C10H12N5O13P3, charge -4; SMILES Nc1ncnc2c1ncn2[C@@H]1O[C@H](COP(=O)([O-])OP(=O)([O-])OP(=O)([O-])[O-])[C@@H](O)[C@H]1O
- a 3'-end 2',3'-cyclophospho-ribonucleotide-RNA: GENERIC:10464; reactive part a 3'-terminal ribonucleotide 2',3'-cyclic phosphate residue (CHEBI:83064)
- AMP [adenosine 5'-monophosphate(2−)]: CHEBI:456215; formula C10H12N5O7P, charge -2; SMILES Nc1ncnc2c1ncn2[C@@H]1O[C@H](COP(=O)([O-])[O-])[C@@H](O)[C@H]1O
- diphosphate [diphosphate(3−)]: CHEBI:33019; formula HO7P2, charge -3; SMILES O=P([O-])([O-])OP(=O)([O-])O
Reaction SMILES (left to right): *[C@@H]1O[C@H](COP(*)(=O)[O-])[C@@H](OP(=O)([O-])[O-])[C@H]1O.NC1=NC=NC2=C1N=CN2[C@@H]1O[C@H](COP(=O)([O-])OP(=O)([O-])OP(=O)([O-])[O-])[C@@H](O)[C@H]1O>>*[C@@H]1O[C@H](COP(*)(=O)[O-])[C@H]2OP(=O)([O-])O[C@H]21.NC1=NC=NC2=C1N=CN2[C@@H]1O[C@H](COP(=O)([O-])[O-])[C@@H](O)[C@H]1O.O=P([O-])([O-])OP(=O)([O-])O
Status: approved, chemically balanced.

Enzymes curated in Swiss-Prot (90 proteins, 90 organisms):
- Escherichia coli (strain K12): rtcA (P46849; experimental; PMID:20399182, PMID:9738023)
- Homo sapiens (Human): RTCA (O00442; experimental; PMID:9184239)
- Aeropyrum pernix (strain ATCC 700893 / DSM 11879 / JCM 9820 / NBRC 100138 / K1): rtcA (Q9YES0)
- Aquifex aeolicus (strain VF5): rtcA (O66884)
- Archaeoglobus fulgidus (strain ATCC 49558 / DSM 4304 / JCM 9628 / NBRC 100126 / VC-16): rtcA (O28837)
- Bos taurus (Bovine): RTCA (Q2HJ88; by similarity)
- Caldivirga maquilingensis (strain ATCC 700844 / DSM 13496 / JCM 10307 / IC-167): rtcA (A8MAV7; by sequence model)
- Desulfurococcus amylolyticus (strain DSM 18924 / JCM 16383 / VKM B-2413 / 1221n) (Desulfurococcus kamchatkensis): rtcA (B8D680; by sequence model)
- Dictyostelium discoideum (Social amoeba): rtca (O15746)
- Drosophila melanogaster (Fruit fly): Rtca (O77264; by similarity)
- Ectopseudomonas mendocina (strain ymp) (Pseudomonas mendocina): rtcA (A4XRJ0; by sequence model)
- Escherichia coli (strain 55989 / EAEC): rtcA (B7L4U9; by sequence model)
- Escherichia coli (strain ATCC 8739 / DSM 1576 / NBRC 3972 / NCIMB 8545 / WDCM 00012 / Crooks): rtcA (B1IP46; by sequence model)
- Escherichia coli (strain K12 / DH10B): rtcA (B1X765; by sequence model)
- Escherichia coli (strain K12 / MC4100 / BW2952): rtcA (C4ZVX1; by sequence model)
- Escherichia coli (strain SMS-3-5 / SECEC): rtcA (B1LI80; by sequence model)
- Escherichia coli (strain UTI89 / UPEC): rtcA (Q1R5L5; by sequence model)
- Escherichia coli O127:H6 (strain E2348/69 / EPEC): rtcA (B7UKC4; by sequence model)
- Escherichia coli O139:H28 (strain E24377A / ETEC): rtcA (A7ZSU9; by sequence model)
- Escherichia coli O157:H7: rtcA (P58127)
- Escherichia coli O157:H7 (strain EC4115 / EHEC): rtcA (B5YTX2; by sequence model)
- Escherichia coli O17:K52:H18 (strain UMN026 / ExPEC): rtcA (B7NE24; by sequence model)
- Escherichia coli O1:K1 / APEC: rtcA (A1AGU3; by sequence model)
- Escherichia coli O45:K1 (strain S88 / ExPEC): rtcA (B7MDP5; by sequence model)
- Escherichia coli O6:H1 (strain CFT073 / ATCC 700928 / UPEC): rtcA (Q8FCS8; by sequence model)
- Escherichia coli O6:K15:H31 (strain 536 / UPEC): rtcA (Q0TC48; by sequence model)
- Escherichia coli O7:K1 (strain IAI39 / ExPEC): rtcA (B7NMI4; by sequence model)
- Escherichia coli O8 (strain IAI1): rtcA (B7M2I0; by sequence model)
- Escherichia coli O81 (strain ED1a): rtcA (B7N1J7; by sequence model)
- Escherichia coli O9:H4 (strain HS): rtcA (A8A5M8; by sequence model)
- Escherichia fergusonii (strain ATCC 35469 / DSM 13698 / CCUG 18766 / IAM 14443 / JCM 21226 / LMG 7866 / NBRC 102419 / NCTC 12128 / CDC 0568-73): rtcA (B7LSC2; by sequence model)
- Gloeothece citriformis (strain PCC 7424) (Cyanothece sp. (strain PCC 7424)): rtcA (B7KCF3; by sequence model)
- Halobacterium salinarum (strain ATCC 29341 / DSM 671 / R1): rtcA (B0R414; by sequence model)
- Halobacterium salinarum (strain ATCC 700922 / JCM 11081 / NRC-1) (Halobacterium halobium): rtcA (Q9HRE8)
- Hyperthermus butylicus (strain DSM 5456 / JCM 9403 / PLM1-5): rtcA (A2BN21; by sequence model)
- Ignicoccus hospitalis (strain KIN4/I / DSM 18386 / JCM 14125): rtcA (A8A9W2; by sequence model)
- Korarchaeum cryptofilum (strain OPF8): rtcA (B1L6E9; by sequence model)
- Koribacter versatilis (strain Ellin345): rtcA (Q1IS76; by sequence model)
- Macaca fascicularis (Crab-eating macaque) (Cynomolgus monkey): RTCA (Q4R3J0; by similarity)
- Metallosphaera sedula (strain ATCC 51363 / DSM 5348 / JCM 9185 / NBRC 15509 / TH2): rtcA (A4YEC3; by sequence model)
- Methanocaldococcus jannaschii (strain ATCC 43067 / DSM 2661 / JAL-1 / JCM 10045 / NBRC 100440) (Methanococcus jannaschii): rtcA (Q60335)
- Methanococcoides burtonii (strain DSM 6242 / NBRC 107633 / OCM 468 / ACE-M): rtcA (Q12V70; by sequence model)
- Methanopyrus kandleri (strain AV19 / DSM 6324 / JCM 9639 / NBRC 100938): rtcA (Q8TZC9; by sequence model)
- Methanosarcina acetivorans (strain ATCC 35395 / DSM 2834 / JCM 12185 / C2A): rtcA (Q8TH85; by sequence model)
- Methanosarcina barkeri (strain Fusaro / DSM 804): rtcA (Q46DV9; by sequence model)
- Methanosarcina mazei (strain ATCC BAA-159 / DSM 3647 / Goe1 / Go1 / JCM 11833 / OCM 88) (Methanosarcina frisia): rtcA (Q8PXC4; by sequence model)
- Methanothermobacter thermautotrophicus (strain ATCC 29096 / DSM 1053 / JCM 10044 / NBRC 100330 / Delta H) (Methanobacterium thermoautotrophicum): rtcA (O27937)
- Methanothrix thermoacetophila (strain DSM 6194 / JCM 14653 / NBRC 101360 / PT) (Methanosaeta thermophila): rtcA (A0B532; by sequence model)
- Methylococcus capsulatus (strain ATCC 33009 / NCIMB 11132 / Bath): rtcA (Q609M1; by sequence model)
- Mus musculus (Mouse): RtcA (Q9D7H3; by similarity)
- Nitrosospira multiformis (strain ATCC 25196 / NCIMB 11849 / C 71): rtcA (Q2Y720; by sequence model)
- Nostoc punctiforme (strain ATCC 29133 / PCC 73102): rtcA (B2IWJ8; by sequence model)
- Nostoc sp. (strain PCC 7120 / SAG 25.82 / UTEX 2576): rtcA (Q8YVS3)
- Pongo abelii (Sumatran orangutan) (Pongo pygmaeus abelii): RTCA (Q5R7P3; by similarity)
- Pseudomonas aeruginosa (strain ATCC 15692 / DSM 22644 / CIP 104116 / JCM 14847 / LMG 12228 / 1C / PRS 101 / PAO1): rtcA (Q9HVJ9)
- Pseudomonas aeruginosa (strain LESB58): rtcA (B7V0C8; by sequence model)
- Pseudomonas aeruginosa (strain UCBPP-PA14): rtcA (Q02G92; by sequence model)
- Pseudomonas fluorescens (strain ATCC BAA-477 / NRRL B-23932 / Pf-5): rtcA (Q4KEB8; by sequence model)
- Pyrobaculum aerophilum (strain ATCC 51768 / DSM 7523 / JCM 9630 / CIP 104966 / NBRC 100827 / IM2): rtcA (Q8ZST4; by sequence model)
- Pyrobaculum calidifontis (strain DSM 21063 / JCM 11548 / VA1): rtcA (A3MXQ7; by sequence model)
- Pyrobaculum islandicum (strain DSM 4184 / JCM 9189 / GEO3): rtcA (A1RSJ7; by sequence model)
- Pyrobaculum neutrophilum (strain DSM 2338 / JCM 9278 / NBRC 100436 / V24Sta) (Thermoproteus neutrophilus): rtcA (B1YDJ1; by sequence model)
- Pyrococcus abyssi (strain GE5 / Orsay): rtcA (Q9V0Z6)
- Pyrococcus horikoshii (strain ATCC 700860 / DSM 12428 / JCM 9974 / NBRC 100139 / OT-3): rtcA (O59198)
- Ralstonia nicotianae (strain ATCC BAA-1114 / GMI1000) (Ralstonia solanacearum): rtcA (Q8Y2V6; by sequence model)
- Saccharolobus islandicus (strain L.S.2.15 / Lassen #1) (Sulfolobus islandicus): rtcA (C3MKC1; by sequence model)
- Saccharolobus islandicus (strain M.14.25 / Kamchatka #1) (Sulfolobus islandicus): rtcA (C3MU91; by sequence model)
- Saccharolobus islandicus (strain M.16.27) (Sulfolobus islandicus): rtcA (C3N179; by sequence model)
- Saccharolobus islandicus (strain M.16.4 / Kamchatka #3) (Sulfolobus islandicus): rtcA (C4KKE6; by sequence model)
- Saccharolobus islandicus (strain Y.G.57.14 / Yellowstone #1) (Sulfolobus islandicus): rtcA (C3N969; by sequence model)
- Saccharolobus islandicus (strain Y.N.15.51 / Yellowstone #2) (Sulfolobus islandicus): rtcA (C3NMT8; by sequence model)
- Saccharolobus solfataricus (strain ATCC 35092 / DSM 1617 / JCM 11322 / P2) (Sulfolobus solfataricus): rtcA (Q97W04)
- Salmonella agona (strain SL483): rtcA (B5F8N4; by sequence model)
- Salmonella enteritidis PT4 (strain P125109): rtcA (B5R378; by sequence model)
- Salmonella gallinarum (strain 287/91 / NCTC 13346): rtcA (B5R7J6; by sequence model)
- Salmonella heidelberg (strain SL476): rtcA (B4TKU5; by sequence model)
- Salmonella paratyphi C (strain RKS4594): rtcA (C0Q0J3; by sequence model)
- Salmonella typhimurium (strain LT2 / SGSC1412 / ATCC 700720): rtcA (Q8ZLI0; by sequence model)
- Shigella boydii serotype 18 (strain CDC 3083-94 / BS512): rtcA (B2U3M8; by sequence model)
- Shigella boydii serotype 4 (strain Sb227): rtcA (Q31VL3; by sequence model)
- Shigella dysenteriae serotype 1 (strain Sd197): rtcA (Q32AN4; by sequence model)
- Shigella sonnei (strain Ss046): rtcA (Q3YWK6; by sequence model)
- Staphylothermus marinus (strain ATCC 43588 / DSM 3639 / JCM 9404 / F1): rtcA (A3DN24; by sequence model)
- Sulfolobus acidocaldarius (strain ATCC 33909 / DSM 639 / JCM 8929 / NBRC 15157 / NCIMB 11770): rtcA (Q4JB78; by sequence model)
- Sulfurisphaera tokodaii (strain DSM 16993 / JCM 10545 / NBRC 100140 / 7) (Sulfolobus tokodaii): rtcA (Q974U1; by sequence model)
- Thermococcus gammatolerans (strain DSM 15229 / JCM 11827 / EJ3): rtcA (C5A2A3; by sequence model)
- Thermococcus kodakarensis (strain ATCC BAA-918 / JCM 12380 / KOD1) (Pyrococcus kodakaraensis (strain KOD1)): rtcA (Q5JIQ0)
- Thermococcus onnurineus (strain NA1): rtcA (B6YSJ5; by sequence model)
- Thermococcus sibiricus (strain DSM 12597 / MM 739): rtcA (C6A4N4; by sequence model)
- Trichormus variabilis (strain ATCC 29413 / PCC 7937) (Anabaena variabilis): rtcA (Q3M6L1; by sequence model)

Literature: PMID:6828385, PMID:22167800, PMID:2581947

Enzyme classification: EC 6.5.1.4, RNA 3'-terminal-phosphate cyclase (ATP)
Gene Ontology function: GO:0003963 RNA-3'-phosphate cyclase activity
Cross-references: EcoCyc RNA-3-PHOSPHATE-CYCLASE-RXN; MetaCyc RNA-3-PHOSPHATE-CYCLASE-RXN; KEGG R04274
Rhea entry RHEA:23976.
